MNXR151563: reaction in the MetaNetX namespace

Reaction: 2 H(+) + 4-dedimethylamino-4-oxo-anhydrotetracycline + NADPH = 4-hydroxy-6-methylpretetramide + NADP(+) + H2O
Mass and charge balanced.
Compounds:
- H(+) (MNXM1; mnx:PROTON), H, charge 1, SMILES [H+]
- 4-dedimethylamino-4-oxo-anhydrotetracycline (MNXM735056; chebi:132737), C20H14NO8, charge -1, SMILES CC1=C2C=CC=C(O)C2=C(O)C2=C1C[C@H]1C(=O)C([O-])=C(C(N)=O)C(=O)[C@@]1(O)C2=O
- NADPH (MNXM738702; chebi:57783), C21H26N7O17P3, charge -4, SMILES NC(=O)C1=CN([C@@H]2O[C@H](COP(=O)([O-])OP(=O)([O-])OC[C@H]3O[C@@H](N4C=NC5=C4N=CN=C5N)[C@H](OP(=O)([O-])[O-])[C@@H]3O)[C@@H](O)[C@H]2O)C=CC1
- 4-hydroxy-6-methylpretetramide (MNXM5001; chebi:28464), C20H15NO7, charge 0, SMILES CC1=C2C=CC=C(O)C2=C(O)C2=C(O)C3=C(O)C(C(N)=O)=C(O)C(O)=C3C=C12
- NADP(+) (MNXM5; chebi:58349), C21H25N7O17P3, charge -3, SMILES NC(=O)C1=CC=C[N+]([C@@H]2O[C@H](COP(=O)([O-])OP(=O)([O-])OC[C@H]3O[C@@H](N4C=NC5=C4N=CN=C5N)[C@H](OP(=O)([O-])[O-])[C@@H]3O)[C@@H](O)[C@H]2O)=C1
- H2O (WATER; mnx:WATER), H2O, charge 0, SMILES [H]O[H]

The same reaction in each source database:
- ModelSEED rxn03760: H2O + NADP + 4-Hydroxy-6-methylpretetramide = NADPH + 2 H+ + 4-Dedimethylamino-4-oxo-anhydrotetracycline
